Pulling RANK on cancer: blocking Aire-mediated central tolerance to enhance immunotherapy
Pulling RANK on cancer: blocking Aire-mediated central tolerance to enhance immunotherapy. Maureen A. Su, et al. Cancer Immunol Res. ;7(6):854-859. PMC6550349, F2

RANK/RANKL is expressed by a wide range of cell types, and blockade of this signaling pathway with anti-RANKL has pleiotropic effects. However, for some cell types, the effects of anti-RANKL are not yet known (indicated by “?”).

Text mining of the figure suggests these Homo sapiens genes: TNFRSF11A, AIRE
